IMP biosynthesis via de novo pathway in Escherichia coli O1:K1 / APEC

Class: Purine metabolism

Sub-pathway: 5-formamido-1-(5-phospho-D-ribosyl)imidazole-4-carboxamide from 5-amino-1-(5-phospho-D-ribosyl)imidazole-4-carboxamide (10-formyl THF route)
Step 1 of 1: Bifunctional purine biosynthesis protein PurH, gene purH (Ecok1_39730), UniProt A1AIH7, EC 2.1.2.3, 3.5.4.10
  (6R)-10-formyltetrahydrofolate + 5-amino-1-(5-phospho-beta-D-ribosyl)imidazole-4-carboxamide = 5-formamido-1-(5-phospho-D-ribosyl)imidazole-4-carboxamide + (6S)-5,6,7,8-tetrahydrofolate [RHEA:22192]
  IMP + H2O = 5-formamido-1-(5-phospho-D-ribosyl)imidazole-4-carboxamide [RHEA:18445]
  Evidence for the pathway: by sequence model

Sub-pathway: IMP from 5-formamido-1-(5-phospho-D-ribosyl)imidazole-4-carboxamide
Step 1 of 1: Bifunctional purine biosynthesis protein PurH, gene purH (Ecok1_39730), UniProt A1AIH7, EC 2.1.2.3, 3.5.4.10
  (6R)-10-formyltetrahydrofolate + 5-amino-1-(5-phospho-beta-D-ribosyl)imidazole-4-carboxamide = 5-formamido-1-(5-phospho-D-ribosyl)imidazole-4-carboxamide + (6S)-5,6,7,8-tetrahydrofolate [RHEA:22192]
  IMP + H2O = 5-formamido-1-(5-phospho-D-ribosyl)imidazole-4-carboxamide [RHEA:18445]
  Evidence for the pathway: by sequence model

Sub-pathway: N(2)-formyl-N(1)-(5-phospho-D-ribosyl)glycinamide from N(1)-(5-phospho-D-ribosyl)glycinamide (formate route)
Step 1 of 1: Formate-dependent phosphoribosylglycinamide formyltransferase, gene purT (Ecok1_17060), UniProt A1AC10, EC 6.3.1.21
  N(1)-(5-phospho-beta-D-ribosyl)glycinamide + formate + ATP => N(2)-formyl-N(1)-(5-phospho-beta-D-ribosyl)glycinamide + ADP + phosphate + H(+) [RHEA:24829]
  Evidence for the pathway: by sequence model
